Reaction: 5-phospho-L-arabino-1,4-lactone hydrolase
KEGG reaction R12249

Equation:
L-Arabino-1,4-lactone 5-phosphate + H2O <=> 5-Phospho-L-arabinate

Compounds:
  H2O (C00001, H2O)
  L-Arabino-1,4-lactone 5-phosphate (C22036, C5H9O8P)
  5-Phospho-L-arabinate (C22037, C5H11O9P)

Substrate-product pairs:
  L-Arabino-1,4-lactone 5-phosphate / 5-Phospho-L-arabinate (RC00537)

Enzymes:
  5-phospho-D-xylono-1,4-lactonase (EC 3.1.1.104)

Orthologs:
  5-phospho-D-xylono-1,4-lactonase (K23149)
